# NADH:menaquinone oxidoreductase
KEGG reaction R02964

Equation:
Menaquinone + H+ + NADH <=> Menaquinol + NAD+

Compounds:
- NAD+ (C00003, C21H28N7O14P2)
- NADH (C00004, C21H29N7O14P2)
- H+ (C00080, H)
- Menaquinone (C00828, C16H16O2(C5H8)n)
- Menaquinol (C05819, C16H18O2(C5H8)n)

Substrate-product pairs:
- NAD+ / NADH (RC00001)
- Menaquinone / Menaquinol (RC00819)

Pathways:
- Ubiquinone and other terpenoid-quinone biosynthesis (map00130)
- Metabolic pathways (map01100)
- Biosynthesis of secondary metabolites (map01110)
- Biosynthesis of cofactors (map01240)

Enzymes:
- 1.6.99.3 Deleted entry (EC 1.6.5.2)

Orthologs:
- NAD(P)H dehydrogenase (quinone) (NQO1, K00355): human NQO1
- NAD(P)H dehydrogenase (quinone) (wrbA, K03809): budding yeast RFS1, YCP4, PST2; Arabidopsis AT4G27270, AT4G36750, FQR1, AT5G58800; E. coli wrbA
- NAD(P)H dehydrogenase (quinone) (qorB, K19267): E. coli qorB
